MBOAT4: pathway-derived functional interactions
Reactome functional interaction network. Organism: Homo sapiens.

- MBOAT4 acts on [catalysis] GHRL.